7,8-dihydroneopterin triphosphate biosynthesis in Haemophilus ducreyi (strain 35000HP / ATCC 700724)

Class: Cofactor biosynthesis

Sub-pathway: 7,8-dihydroneopterin triphosphate from GTP
Step 1 of 1: GTP cyclohydrolase 1, gene folE (HD_1103), UniProt Q7VM90, EC 3.5.4.16
  GTP + H2O = 7,8-dihydroneopterin 3'-triphosphate + formate + H(+) [RHEA:17473]
  Evidence for the pathway: by sequence model
